Dimethomorph: biotransformation pathway (enviPath, EAWAG-SOIL)

Isomer mixture. For three soils dimethomorph was fixed as residues that could not be extracted from the soil with aqueous/organic solvents. The mineralisation within 120 days was less than 2 % and only minor metabolites were detected. At least three minor metabolites were detected in the solvent-extractable radioactivity, the combined amounts never exceeded 4.5 % of the applied radioactivity. The E/Z ratio of the parent compound in the extractable residue shifted from approximately 48/52 at 0-time to approximately 29/71 at 180 days. In the acidic sand soil (pH 3.5), dimethomorph degraded very slowly and no change in the E/Z isomer ratio was observed.